Pathway: AMP biosynthesis via salvage pathway
Organism: Streptococcus pneumoniae (strain Hungary19A-6)

Class: Purine metabolism

Sub-pathway: AMP from ADP
Step 1 of 1: Adenylate kinase, gene adk (SPH_0344), UniProt B1I8L9, EC 2.7.4.3
  AMP + ATP = 2 ADP [RHEA:12973]
  Location: Cytoplasm
  Evidence for the pathway: by sequence model

Sub-pathway: AMP from adenine
Step 1 of 1: Adenine phosphoribosyltransferase, gene apt (SPH_1691), UniProt B1ICZ7, EC 2.4.2.7
  AMP + diphosphate = 5-phospho-alpha-D-ribose 1-diphosphate + adenine [RHEA:16609]
  Location: Cytoplasm
  Evidence for the pathway: by sequence model
